Organisms with evidence: Actinidia chinensis, Daucus carota, Diospyros kaki
Source: PlantCyc 17.0

Reactions in order:
1. cyanidin + UDP-α-D-galactose => cyanidin-3-O-β-D-galactoside + UDP (EC 2.4.1.294)
   enzyme: cyanidin 3-O-galactosyltransferase [Diospyros kaki], gene not recorded; evidence: PMID 19641937. Note: The cDNA's of family 1 glycosyltransferases assembled under subgroup F were used to identify a corresponding glycosyltransferase in persimmon (Diospyros kaki). The cDNA was cloned, heterologously expressed in E. coli and biochemically characterized. It could be demonstrated that the glycosylytransferase utilized UDP-α-D-galactose as sugar donor and accepted a wider variety of flavonols/anthocyanidins with a high affinity towards cyanidin. The latter was shown to be converted by the cyanidin 3-O-galactosyltransferase to cyanidin-3-O-β-D-galactoside.
   enzyme: cyanidin 3-O-galactosyltransferase [Daucus carota], gene not recorded; located in cytosol; evidence: PMID 8717136. Note: The enzyme exhibiting cyanidin 3-O-galactosyltransferase (CGT) activity has been identified and partially purified from cell-suspension cultures of Daucus carota. The CGT was shown to catalyze the transfer of α-D-galactose to cyanidin to yield cyanidin-3-O-β-D-galactoside utilizing the activated sugar donor UDP-α-D-galactose. By means of cellular fractionation the cytosolic localization of CGT was demonstrated.
   enzyme: cyanidin 3-O-galactosyltransferase [Actinidia chinensis], encoded by F3GT1; evidence: PMID 21175894. Note: The cDNA encoding a cyanidin 3-O-galactosyltransferase (F3GT1) was identified from an EST collection of Actinidia chinensis. The gene was heterologously expressed in E. coli, purified to homogeneity and biochemically characterized. F3GT1 was shown in vitro to galactosylate the 3-O-position at the C-ring of cyanidin specifically using UDP-α-D-galactose as sugar donor. The cyanidin 3-O-galactosyltransferase contained the characteristic putative secondary plant glycosyltransferase (PSPG) motif indicating the molecular function of the enzyme. F3GT1 was highly expressed in the ovary and inner pericarp of young kiwi fruits. The in vivo function of the cyanidin 3-O-galactosyltransferase was demonstrated using transient RNAi assays which inhibited the gene expression of F3GT1 and prevented the accumulation of anthocyanins, in particular the formation of the reaction product cyanidin-3-O-β-D-galactoside in the fruit. F3GT1 is regarded to exhibit control over the cyaniding galactoside biosynthesis and may represent a rate limiting step.
2. UDP-α-D-xylose + cyanidin-3-O-β-D-galactoside => H+ + UDP + cyanidin 3-O-[β-D-xylosyl-(1→2)]-β-D-galactoside (EC 2.4.2.50)
   enzyme: cyanidin 3-O-galactoside 2''-O-xylosyltransferase [Actinidia chinensis], encoded by F3GGT1; evidence: PMID 21175894. Note: The enzyme expressing cyanidin 3-O-galactoside 2''-O-xylosyltransferase (F3GGT1) was identified in red-fleshed fruits of Actinidia chinensis. The gene was obtained from a Actinidia EST collection, heterologously expressed in E. coli and biochemically characterized. F3GGT1 was shown in vitro to xylosylate the 2"-O-position of the 3-O-attached α-D-galactose of cyanidin-3-O-β-D-galactoside to form the major cyanidin galactoside in kiwifruit, i.e. cyanidin 3-O-(β-D-xylosyl-(1→2)-β-D-galactoside). The cyanidin 3-O-galactoside 2''-O-xylosyltransferase contained the characteristic putative secondary plant glycosyltransferase (PSPG) motif indicating the molecular function of the enzyme. F3GT1 was expressed in early fruit development stages in the ovary and both inner and outer pericarp. The in vivo function of the cyanidin 3-O-galactosyltransferase was demonstrated using transient RNAi assays which inhibited the gene expression of F3GT1 and prevented the accumulation of anthocyanins, in particular the formation of the predominant anthocyanin glycoside cyanidin 3-O-(β-D-xylosyl-(1→2)-β-D-galactoside) in the fruit.
   enzyme: cyanidin 3-O-galactoside 2''-O-xylosyltransferase [Daucus carota], gene not recorded; located in cytosol; evidence: PMID 8717136. Note: The enzyme exhibiting cyanidin 3-O-galactoside 2''-O-xylosyltransferase (CGXT) activity has been identified in cell-suspension cultures of Daucus carota. The CGXT was shown to catalyze the transfer of α-D-xylopyranose to cyanidin-3-O-β-D-galactoside to yield cyanidin 3-O-(β-D-xylosyl-(1→2)-β-D-galactoside) utilizing the activated sugar donor UDP-α-D-xylose. By means of cellular fractionation the cytosolic localization of CGXT was demonstrated.
3. cyanidin 3-O-[β-D-xylosyl-(1→2)]-β-D-galactoside + UDP-α-D-glucose => cyanidin 3-O-[β-D-glucosyl-(1→6)]-[β-D-xylosyl-(1→2)]-β-D-galactoside + UDP + H+ (EC 2.4.1)
   no enzyme is linked to this step in the database
4. cyanidin 3-O-[β-D-glucosyl-(1→6)]-[β-D-xylosyl-(1→2)]-β-D-galactoside + 1-O-feruloyl-β-D-glucose => cyanidin 3-O-[6-O-feruloyl-β-D-glucosyl-(1→6)]-[β-D-xylosyl-(1→2)]-β-D-galactoside + D-glucopyranose + H+ (EC 2.3.1.213)
   enzyme: cyanidin 3-O-(6-O-glucosyl-2-O-xylosylgalactoside) 6'''-O-feruloyltransferase [Daucus carota], gene not recorded (protein cyanidin 3-O-(6-O-glucosyl-2-O-xylosylgalactoside) 6'''-O-hydroxycinnamoyltransferase); activated by UV light; evidence: PMID 24186789, 9684371. Note: Protein preparations from cell-suspension cultures of an Afghan cultivar of Daucus carota (carrot) catalyzed the formation of acylated anthocyanins from a cyanidin triglycoside (cyanidin 3-O-(6-O-β-D-glucosyl-2-O-β-D-xylosyl-β-D-galactoside)) isolated from the carrot cultures. The enzyme could use 1-O-(4-coumaroyl)-β-D-glucose as well as the 1-O-sinapoyl- and 1-O-feruloyl- derivatives of β-D-glucose as acyl donors to yield cyanidin O-O-[6-O-(6-O-4-hydroxycinnamoyl-β-D-glucosyl)-2-O-β-D-xylosyl-β-D-galactoside], cyanidin O-O-[6-O-(6-O-sinapoyl-β-D-glucosyl)-2-O-β-D-xylosyl-β-D-galactoside] and cyanidin O-O-[6-O-(6-O-feruloyl-β-D-glucosyl)-2-O-β-D-xylosyl-β-D-galactoside], respectively. The aromatic acylation of anthocyanins is believed to have a stabilizing effect on the color of the pigments in the weakly acidic plant vacuoles. It could be demonstrated that the cyanidin triglycoside acyltransferase is induced by UV-light undergoing an transient increase in its catalytic activity.
5. cyanidin 3-O-[β-D-glucosyl-(1→6)]-[β-D-xylosyl-(1→2)]-β-D-galactoside + 1-O-sinapoyl-β-D-glucose => cyanidin 3-O-[6-O-sinapoyl-β-D-glucosyl-(1→6)]-[β-D-xylosyl-(1→2)]-β-D-galactoside + D-glucopyranose + H+ (EC 2.3.1.213)
   enzyme: cyanidin 3-O-(6-O-glucosyl-2-O-xylosylgalactoside) 6'''-O-sinapoyltransferase [Daucus carota], gene not recorded (protein cyanidin 3-O-(6-O-glucosyl-2-O-xylosylgalactoside) 6'''-O-hydroxycinnamoyltransferase); activated by UV light; evidence: PMID 24186789, 9684371. Note: Protein preparations from cell-suspension cultures of an Afghan cultivar of Daucus carota (carrot) catalyzed the formation of acylated anthocyanins from a cyanidin triglycoside (cyanidin 3-O-(6-O-β-D-glucosyl-2-O-β-D-xylosyl-β-D-galactoside)) isolated from the carrot cultures. The enzyme could use 1-O-(4-coumaroyl)-β-D-glucose as well as the 1-O-sinapoyl- and 1-O-feruloyl- derivatives of β-D-glucose as acyl donors to yield cyanidin O-O-[6-O-(6-O-4-hydroxycinnamoyl-β-D-glucosyl)-2-O-β-D-xylosyl-β-D-galactoside], cyanidin O-O-[6-O-(6-O-sinapoyl-β-D-glucosyl)-2-O-β-D-xylosyl-β-D-galactoside] and cyanidin O-O-[6-O-(6-O-feruloyl-β-D-glucosyl)-2-O-β-D-xylosyl-β-D-galactoside], respectively. The aromatic acylation of anthocyanins is believed to have a stabilizing effect on the color of the pigments in the weakly acidic plant vacuoles. It could be demonstrated that the cyanidin triglycoside acyltransferase is induced by UV-light undergoing an transient increase in its catalytic activity.
   follows step 3
6. cyanidin 3-O-[β-D-glucosyl-(1→6)]-[β-D-xylosyl-(1→2)]-β-D-galactoside + 1-O-(4-coumaroyl)-β-D-glucose => cyanidin 3-O-[6-O-(4-coumaroyl)-β-D-glucosyl-(1→6)]-[β-D-xylosyl-(1→2)]-β-D-galactoside + D-glucopyranose + H+ (EC 2.3.1.213)
   enzyme: cyanidin 3-O-(6-O-glucosyl-2-O-xylosylgalactoside) 6'''-O-4-hydroxycinnamoyltransferase [Daucus carota], gene not recorded (protein cyanidin 3-O-(6-O-glucosyl-2-O-xylosylgalactoside) 6'''-O-hydroxycinnamoyltransferase); activated by UV light; evidence: PMID 24186789, 9684371. Note: Protein preparations from cell-suspension cultures of an Afghan cultivar of Daucus carota (carrot) catalyzed the formation of acylated anthocyanins from a cyanidin triglycoside (cyanidin 3-O-(6-O-β-D-glucosyl-2-O-β-D-xylosyl-β-D-galactoside)) isolated from the carrot cultures. The enzyme could use 1-O-(4-coumaroyl)-β-D-glucose as well as the 1-O-sinapoyl- and 1-O-feruloyl- derivatives of β-D-glucose as acyl donors to yield cyanidin O-O-[6-O-(6-O-4-hydroxycinnamoyl-β-D-glucosyl)-2-O-β-D-xylosyl-β-D-galactoside], cyanidin O-O-[6-O-(6-O-sinapoyl-β-D-glucosyl)-2-O-β-D-xylosyl-β-D-galactoside] and cyanidin O-O-[6-O-(6-O-feruloyl-β-D-glucosyl)-2-O-β-D-xylosyl-β-D-galactoside], respectively. The aromatic acylation of anthocyanins is believed to have a stabilizing effect on the color of the pigments in the weakly acidic plant vacuoles. It could be demonstrated that the cyanidin triglycoside acyltransferase is induced by UV-light undergoing an transient increase in its catalytic activity.
   follows step 3

Genes (2): F3GT1, F3GGT1

This is the pathway acylated cyanidin galactoside biosynthesis

Identifier: PWY-7449
Pathway class: Anthocyanin Biosynthesis
Expected taxonomic range: Magnoliopsida
References: PMID 18258692, 19203266, 1368363, 19652996, 12358498, 24186789, 9684371, 8717136, 21175894, 19641937

Summary:
Many of the secondary metabolites accumulating in plants during organ development are anthocyanidin glycosides, for instance cyanidin galactosides detected in red kiwifruits [PMID 19203266] and apple skins [PMID 19652996] or acylated anthocyanidin glycosides found in carrots [PMID 1368363]. The attachment of glycosides to anthocyanidins, e.g. cyanidin confers color to the pigments and subsequent glycosylation and acylation is known to stabilize this effect [PMID 12358498]. The importance of glycosylation is emphasized by the observation that glycosyltransferases have been shown to belong to the most regulated steps in anthocyanin modification pathways [PMID 18258692]. Whereas in Actinidia (kiwi) [PMID 19203266], Malus (apple) [PMID 19652996] and Diospyros (persimmon) [PMID 19641937] anthocyanindin glycosides such as cyanidin 3-O-(β-D-xylosyl-(1→2)-β-D-galactoside) dominate carrot cell suspensions continue the anthocyanidin modification and further acylate anthocyanidin glycosides. The first committed, and probably rate-limiting step in the pathway is the galactosylation of cyanidin which is subsequently followed by the xylosylation of the resulting cyanidin-3-O-β-D-galactoside [PMID 8717136, 21175894, 19641937]. The formation of the anthocyanidin triglycoside which is supposedly carried out by a UDP-glucose:glucosyltransferase has not yet been described in the literature. However, the anthocyanidin triglycoside, i.e. cyanidin 3-O-(6-O-β-D-glucosyl-2-O-β-D-xylosyl-β-D-galactoside) is the substrate for the anthocyanidin glycoside acyltransferase(s) which accept either 1-O-sinapoyl-β-D-glucose, 1-O-feruloyl-β-D-glucose or 1-O-(4-coumaroyl)-β-D-glucose to form the corresponding acylated anthocyanidin triglucosides such as for instance cyanidin O-O-[6-O-(6-O-4-hydroxycinnamoyl-β-D-glucosyl)-2-O-β-D-xylosyl-β-D-galactoside] [PMID 24186789, 9684371].
